Apon (MGI:MGI:88931)
GO-CAM causal activity model. Organism: Mus musculus.

Annotated activities:
- Apon has no recorded molecular function [GO_REF:0000015]
Other statements:
- Apon (located in cytoplasm) [PMID 15256496]
- Apon (located in extracellular region) [PMID 15256496]